MNXR120608: calonectin 7,8-hydroxylase

Reaction: 7,8-dihydroxycalonectrin + 2 an oxidized flavin + 2 H2O = calonectrin + 2 a reduced flavin + 2 O2
Not balanced or not checked.
Compounds:
- 7,8-dihydroxycalonectrin (MNXM1106930; metacycM:CPD-18417), C19H26O8, charge 0, SMILES CC(=O)OC[C@]12[C@H](O)[C@H](O)C(C)=C[C@H]1O[C@@H]1[C@H](OC(C)=O)C[C@@]2(C)C12CO2
- an oxidized flavin (MNXM729100; chebi:60531), C12H8N4O2*, charge -1, SMILES [*]N1C2=CC(C)=C(C)C=C2N=C2C(=O)[N-]C(=O)N=C21
- H2O (WATER; mnx:WATER), H2O, charge 0, SMILES [H]O[H]
- calonectrin (MNXM727280; seedM:cpd32403), C19H26O6, charge 0, SMILES CC(=O)OC[C@]12CCC(C)=C[C@H]1O[C@@H]1[C@H](OC(C)=O)C[C@@]2(C)C12CO2
- a reduced flavin (MNXM728238; chebi:62787), C12H11N4O2*, charge 0, SMILES [*]N1C2=CC(C)=C(C)C=C2NC2=C1NC(=O)NC2=O
- O2 (MNXM735438; chebi:15379), O2, charge 0, SMILES O=O
EC numbers: 1.14.14

The same reaction in each source database:
- MetaCyc RXN-17043 (calonectin 7,8-hydroxylase): calonectrin + 2 a reduced [NADPH-hemoprotein reductase] + 2 dioxygen => 7,8-dihydroxycalonectrin + 2 an oxidized [NADPH-hemoprotein reductase] + 2 H2O
